Cucurbitacin (cpd01305) in ModelSEED biochemistry

formula C31H43O8R, charge 0, mass 544.0; SMILES *[C@@]12C(=O)C[C@]3(C)C(C(C)(O)C(=O)/C=C/C(C)(C)OC(C)=O)[C@H](O)C[C@@]3(C)C1CC=C1[C@H]2CC(=O)C(O)C1(C)C

Synonyms: a cucurbitacin

KEGG C01901; MetaCyc Cucurbitacins

Formed in:
- NAD + 23,24-Dihydrocucurbitacin <=> NADH + H+ + Cucurbitacin (rxn02670, EC 1.3.1.5)
- NADP + 23,24-Dihydrocucurbitacin <=> NADPH + H+ + Cucurbitacin (rxn02671, EC 1.3.1.5)